modulation, Unknown
Key event 801, AOP-Wiki

Level of organisation: Molecular
Component: process signaling (GO:0023052), object hypoxia-inducible factor 1-alpha (PR:000008555), action abnormal
Downstream events: Increased, HIF-1 alpha transcription

Part of:
- Unknown MIE leading to reproductive dysfunction via increased HIF-1alpha transcription (AOP 123, as molecular initiating event)